MIR551B (Homo sapiens): relations recorded in Comparative Toxicogenomics Database

MIR551B is affected by 17beta-estradiol [PMID 22113133]; Silver [PMID 26551752]; benzo[a]pyrene [PMID 27901495]; doxorubicin [PMID 26842497]; hydrogen peroxide [PMID 26339600].